CNEP1R1: pathway-derived functional interactions
Reactome functional interaction network. Organism: Homo sapiens.

- CNEP1R1 acts on [catalysis] LPIN1.
- CNEP1R1 is functionally linked, without direction, to [same complex] CTDNEP1.